MNXR172692: L-iditol 2-dehydrogenase

Reaction: NADH + D-glycero-L-lyxo-2-Heptulose = D-glycero-L-galacto-Heptitol + NAD(+)
Not balanced or not checked.
EC numbers: 1.1.1.14 (L-iditol 2-dehydrogenase)

The same reaction in each source database:
- SABIO-RK 14885: NAD+ + D-glycero-L-galacto-Heptitol = NADH + H+ + D-glycero-L-lyxo-2-Heptulose
